Biosynthesis of fumonisin B3, fumonisin B2, fumonisin B1 in Fusarium fujikuroi

Organism: Fusarium fujikuroi (NCBI taxon 5127)
Biosynthetic class: PKS
Locus: HQ622717.1, positions 1-50387. Evidence linking the locus to the compound: Gene expression correlated with compound production
Annotation: completeness unknown, quality questionable.

Compounds
- fumonisin B3: SMILES CCCC[C@@H](C)[C@H]([C@H](C[C@@H](C)C[C@@H](CCCCCC[C@@H]([C@@H](C)N)O)O)OC(=O)C[C@@H](CC(=O)O)C(=O)O)OC(=O)C[C@@H](CC(=O)O)C(=O)O; database ids npatlas:NPA008490
- fumonisin B2: SMILES CCCC[C@@H](C)[C@H]([C@H](C[C@@H](C)CCCCCC[C@H](C[C@@H]([C@H](C)N)O)O)OC(=O)C[C@@H](CC(=O)O)C(=O)O)OC(=O)C[C@@H](CC(=O)O)C(=O)O; database ids npatlas:NPA006013
- fumonisin B1: SMILES CCCC[C@@H](C)[C@H]([C@H](C[C@@H](C)C[C@@H](CCCC[C@H](C[C@@H]([C@H](C)N)O)O)O)OC(=O)C[C@H](CC(=O)O)C(=O)O)OC(=O)C[C@H](CC(=O)O)C(=O)O; database ids npatlas:NPA012054

Genes, in cluster order
- FUM21 (AEA35015.1; 688 aa, + strand): hypothetical protein
- FUM1 (AEA35016.1; 2580 aa, + strand): hypothetical protein. predicted role: biosynthetic; domain order PKS_KS(Iterative-KS) - PKS_AT - PKS_DH - cMT - PKS_ER - PKS_KR - PKS_PP
- FUM6 (AEA35017.1; 1115 aa, - strand): hypothetical protein. predicted role: biosynthetic, additional; domains p450
- FUM7 (AEA35018.1; 420 aa, + strand): hypothetical protein. predicted role: biosynthetic, additional; domains Fe-ADH
- FUM8 (AEA35019.1; 830 aa, - strand): hypothetical protein. predicted role: biosynthetic, additional; domain order Aminotran_1_2
- FUM3 (AEA35020.1; 300 aa, - strand): hypothetical protein. predicted role: biosynthetic, additional; domains PhyH
- FUM10 (AEA35021.1; 561 aa, + strand): hypothetical protein. predicted role: biosynthetic, additional; domain order AMP-binding
- FUM11 (AEA35022.1; 300 aa, - strand): hypothetical protein
- FUM2 (AEA35023.1; 502 aa, + strand): hypothetical protein. predicted role: biosynthetic, additional; domains p450
- FUM13 (AEA35024.1; 367 aa, + strand): hypothetical protein. predicted role: biosynthetic, additional; domain order NAD_binding_4
- FUM14 (AEA35025.1; 551 aa, - strand): hypothetical protein. predicted role: biosynthetic, additional; domain order PP-binding - Condensation_DCL
- FUM15 (AEA35026.1; 599 aa, + strand): hypothetical protein. predicted role: biosynthetic, additional; domains p450
- FUM16 (AEA35027.1; 682 aa, - strand): hypothetical protein. predicted role: biosynthetic, additional; domain order AMP-binding
- FUM17 (131 aa, + strand)
- FUM18 (AEA35028.1; 413 aa, - strand): hypothetical protein
- FUM19 (AEA35029.1; 1505 aa, + strand): hypothetical protein. predicted role: transport

References: PMID 30987138, doi:10.3390/toxins11040200